Category: Terminally differentiated cytotoxic gamma-delta T cells
Organism: Homo sapiens
Source: UniProt tissue, tissue

Members (2):
- KLRC2, KLRD1